Gαi (Guanine nucleotide-binding protein G(i) subunit alpha-1, GNAI1, UniProt P63096)

Organism: Homo sapiens

Function
Guanine nucleotide-binding proteins (G proteins) function as transducers downstream of G protein-coupled receptors (GPCRs) in numerous signaling cascades. The alpha chain contains the guanine nucleotide binding site and alternates between an active, GTP-bound state and an inactive, GDP-bound state. Signaling by an activated GPCR promotes GDP release and GTP binding. The alpha subunit has a low GTPase activity that converts bound GTP to GDP, thereby terminating the signal. Both GDP release and GTP hydrolysis are modulated by numerous regulatory proteins (PubMed:8774883, PubMed:18434541). Signaling is mediated via effector proteins, such as adenylate cyclase. Inhibits adenylate cyclase activity, leading to decreased intracellular cAMP levels (By similarity). The inactive GDP-bound form prevents the association of RGS14 with centrosomes and is required for the translocation of RGS14 from the cytoplasm to the plasma membrane. Required for normal cytokinesis during mitosis (PubMed:17635935). Required for cortical dynein-dynactin complex recruitment during metaphase (PubMed:22327364).

Regulation
C-X-C chemokine receptor type 4 activates (+) Gαi
Gαi activates (+) Phosphatidylinositol 4-phosphate 3-kinase C2 domain-containing subunit gamma
Adenosine diphosphate activates (+) Gαi
Gαi inhibits (-) Adenylate Cyclase